Curated chemical-gene interactions, Comparative Toxicogenomics Database
Organism: Homo sapiens

Interactions in context:
- the compound inhibits the reaction [TNF protein results in increased activity of and results in increased secretion of CXCL8 protein] (PMID 27473819)
- the compound inhibits the reaction [TNF protein affects the localization of and results in increased activity of RELA protein] (PMID 27473819)

Compound: agrimoniin (MeSH C052420)
